protocatechuate 3,4-dioxygenase, alpha subunit (pcaG, PA0154)

Organism: Pseudomonas aeruginosa PAO1
Location: Cytoplasmic
General function: carbon utilization, cellular catabolic process, cellular aromatic compound metabolic process, aromatic compound catabolic process, oxidation-reduction process
Specific function: catalytic activity, ferric iron binding, iron ion binding, protocatechuate 3,4-dioxygenase activity, oxidoreductase activity, acting on single donors with incorporation of molecular oxygen, incorporation of two atoms of oxygen

Gene Ontology:
Function: catalytic activity; ferric iron binding; iron ion binding; protocatechuate 3,4-dioxygenase activity; oxidoreductase activity, acting on single donors with incorporation of molecular oxygen, incorporation of two atoms of oxygen
Process: carbon utilization; cellular catabolic process; cellular aromatic compound metabolic process; aromatic compound catabolic process; oxidation-reduction process